Relations of Homo sapiens EIF4E in Comparative Toxicogenomics Database, through Pathway Commons
Pathway Commons computed the links between genes from records about chemicals. Many just mean that two genes share a chemical or a treatment in the cited papers.

EIF4E changes the state of PTK2 [PMID 25923732].
EIF4E controls expression of BCL2 [PMID 30836163]; CCND1 [PMID 25923732, 30836163]; CDH1; CDH2; ELAVL1 [PMID 25923732]; MCL1 [PMID 25923732]; MDM2 [PMID 19560264]; MYC [PMID 30836163]; VEGFA [PMID 30836163]; VIM.
EIF4E has its expression controlled by INS [PMID 28628672]; TP53 [PMID 15016801].
EIF4E has its state changed by ABCB1 [PMID 15112361, 15611226]; AKR1B1 [PMID 9545260, 25451566, 25541468]; AKR1C3 [PMID 9545260, 21910479]; AKR7A2 [PMID 9545260, 21910479]; ALB [PMID 9545260, 11961005]; ALOX5 [PMID 9545260, 10698703]; AOC3 [PMID 9545260, 16081681]; APP [PMID 9545260, 12192006, 24276282]; AQP7 [PMID 11972053, 12781867]; AQP9 [PMID 11972053, 12781867, 19341753]; AS3MT [PMID 12781867, 28537708]; ATP7A [PMID 9545260, 29058724]; BDNF; CAT [PMID 7491977, 9545260, 9825118, 11297530, 11641398, 18930813 and 7 more]; CD40; CD40LG; CSF2 [PMID 9545260, 37871686]; CTSL [PMID 12781867, 23968587]; CYP1A1 [PMID 9545260, 25061110]; CYP1A2 [PMID 9545260, 19771169, 25061110, 36083301]; CYP2A6 [PMID 11376561, 15611226, 18212800, 30836163]; CYP2C19 [PMID 19771169, 36083301]; CYP2C9 [PMID 9545260, 25061110]; CYP2D6 [PMID 9545260, 19771169, 25061110, 36083301]; CYP2E1 [PMID 9545260, 25061110].
EIF4E has its state changed by CYP3A4 [PMID 9545260, 19771169, 25061110, 36083301]; CYP4A11 [PMID 9545260, 25061110]; DCXR [PMID 9545260, 28595002]; FMR1 [PMID 9545260, 27385396]; GPX1 [PMID 8824885, 9545260]; GSTO1 [PMID 12781867, 16930657]; HTN3 [PMID 9545260, 18975018]; IAPP [PMID 9545260, 23793354]; IFNA1 [PMID 15611226, 16568373]; IFNA13 [PMID 15611226, 16568373]; IFNG [PMID 9545260, 15611226, 16568373, 24518246]; IGF1 [PMID 9545260, 22843358]; IL13 [PMID 9545260, 24518246]; IL1B [PMID 9545260, 10802230]; INS [PMID 9545260, 22031853]; MAPK14 [PMID 9155017, 12781867, 18056468, 18299328]; MKNK1 [PMID 7782323, 9155017, 11154262, 11463832, 11606200, 11723111 and 43 more]; MKNK2 [PMID 7782323, 9155017, 11154262, 11463832, 11606200, 11723111 and 42 more]; NQO1 [PMID 9343371, 9545260, 15044633]; PNP [PMID 12781867, 12928150, 19248796]; POR [PMID 9545260, 20561902, 21215309, 25061110, 27558805, 29058724]; PRDX1 [PMID 9545260]; PRKCD [PMID 9545260, 25523949]; PRNP [PMID 9545260, 17112476]; SIRT6 [PMID 9545260, 36356655].
EIF4E has its state changed by SLC22A1 [PMID 15611226, 24947867]; SLC29A1 [PMID 20185188, 34919946]; SLC45A4 [PMID 9545260, 29058724]; SLCO1A2 [PMID 15611226, 24947867]; SLCO1B1 [PMID 12781867, 15611226, 16479312, 24947867]; SLCO1B3 [PMID 15611226, 24947867]; SLCO2A1 [PMID 15611226, 24947867]; SLCO2B1 [PMID 15611226, 19285480, 19771169, 24947867]; SLCO5A1 [PMID 15611226, 24947867]; SNCA [PMID 9545260]; SOD1 [PMID 8824885, 9545260]; SOD2 [PMID 9545260, 10464329, 11297530, 12538496, 16162655, 16910777 and 5 more]; SORD [PMID 9545260, 32367058]; TNF [PMID 7534305, 9374527, 9545260, 10802230, 12723939, 19608869 and 1 more]; TNFSF10 [PMID 11750847, 15611226]; VEGFA [PMID 9545260, 31162603].
EIF4E is affected by (-)-anisomycin [PMID 9545260, 10477262]; 17beta-estradiol [PMID 16033851, 21826169, 31614463]; 2,3,7,8-tetrachlorodibenzodioxine [PMID 15056799]; 2-(2-amino-3-methoxyphenyl)chromen-4-one [PMID 9545260, 12781867, 26282490]; 3-isobutyl-1-methyl-7H-xanthine [PMID 28628672]; 4,4'-sulfonyldiphenol [PMID 31601247]; 5-chloro-7-iodoquinolin-8-ol [PMID 22415087]; 5-fluorouracil [PMID 15611226, 16584549]; 7-methyl-7,8-dihydroguanosine-5'-diphosphate; 7-methyl-GTP [PMID 27592390]; Arsenic Trioxide [PMID 18299328, 20458559, 29042487]; Copper [PMID 30911355]; Cuprizon [PMID 34122009]; D-glucitol [PMID 9545260]; Dictamnine [PMID 30266538]; Dihydrotanshinone I [PMID 26282490]; Gold [PMID 27470402]; KU-55933 [PMID 20053781]; LY294002 [PMID 12781867, 26282490]; N-Acetyl-S-(1,2-dichlorovinyl)-cysteine [PMID 16844155]; N-benzyloxycarbonyl-L-leucyl-L-leucyl-L-leucinal [PMID 15878868]; Nicotine [PMID 30836163]; Resveratrol [PMID 15297429]; SB 203580 [PMID 9545260, 10477262, 12781867]; U0126 [PMID 12781867, 18299328].
EIF4E is affected by acetylleucyl-leucyl-norleucinal [PMID 15878868]; all-trans-retinoic acid [PMID 16140955, 33167477]; amiodarone [PMID 19771169]; arsenite(3-) [PMID 9545260, 10477262, 12781867]; benzo[a]pyrene diol epoxide I [PMID 20382639]; bisphenol A [PMID 21826169, 21890461, 25181051, 30816183]; bisphenol F [PMID 28628672]; cadmium dichloride [PMID 15878868, 24527689, 26220685]; caffeine [PMID 35688186]; cannabidiol [PMID 30096889]; chelator [PMID 30911355]; cisplatin [PMID 21858171, 25923732, 27392435, 27594783]; clozapine [PMID 34122009]; copper(II) sulfate [PMID 19549813]; cycloheximide [PMID 25923732]; dexamethasone [PMID 28628672]; dibutylstannane [PMID 36372856]; dicrotophos [PMID 28302478]; dioxygen [PMID 30266538]; doxorubicin [PMID 29112301, 29803840]; ethyl methanesulfonate [PMID 23649840]; everolimus [PMID 16033851]; flurbiprofen [PMID 18056468]; formaldehyde [PMID 23649840]; genistein [PMID 22228119].
EIF4E is affected by guanosine [PMID 27592390]; hyaluronic acid [PMID 16864594]; hydrogen peroxide [PMID 9545260]; ibuprofen [PMID 18056468]; imatinib methanesulfonate [PMID 19208803]; indometacin [PMID 28628672]; isotretinoin [PMID 20436886]; ivermectin [PMID 32959892]; jaspamide [PMID 20388789]; kojic acid [PMID 16595896]; lactacystin [PMID 15878868]; metformin [PMID 32589349]; methyl methanesulfonate [PMID 23649840]; momelotinib [PMID 27470402]; niclosamide [PMID 19771169]; orlistat [PMID 18796435]; oxybenzone [PMID 36581016]; ozone [PMID 35430440]; pateamine [PMID 16951406]; perhexiline [PMID 19771169]; phorbol 13-acetate 12-myristate [PMID 9545260, 12781867]; pioglitazone [PMID 32589349]; piroxicam [PMID 21858171]; quercetin [PMID 15611226, 27470402]; quinolone [PMID 27592390].
EIF4E is affected by ribavirin [PMID 29112301, 33577917, 34919946]; rigosertib [PMID 19198627]; rottlerin [PMID 19771169]; sirolimus [PMID 19560264, 26282490]; sodium arsenite [PMID 12016162, 16283521, 16951406, 17284590, 25923732, 28589171 and 2 more]; sorafenib [PMID 16109713, 21750559]; sulfonamide [PMID 27592390]; thiophenes [PMID 16140955]; tributylstannane [PMID 36372856]; trichostatin A [PMID 28542535]; zinc dichloride [PMID 22415087].
EIF4E is in a complex with CARM1; EIF4EBP1 [PMID 17097148]; EIF4ENIF1; EIF4G1 [PMID 9878069, 14681455, 17097148, 18651095, 19239892, 29169064]; RBM4.